A human signalling or metabolic network element (an asterisk marks a variant)

## Definition
NS1 -| TRIM25 -> RIGI

## Steps
1) NS1 inhibits TRIM25.
2) TRIM25 activates RIGI.

## Perturbants
* K19396 (NS1)  NS1; Influenza A virus non-structural protein 1

## Genes
* TRIM25; tripartite motif containing 25 (GeneID 7706)
* RIGI; RNA sensor RIG-I (GeneID 23586)

The network described above: IAV NS1 to RIG-I-like receptor signaling pathway
KEGG network element N00727, Homo sapiens
Type: Pathogen

## Network maps
* Influenza A virus (IAV) (nt06170)

## Pathways
* Influenza A (hsa05164)

## Diseases
* Influenza (H00398)

## References
* Gack MU et al. Influenza A virus NS1 targets the ubiquitin ligase TRIM25 to evade recognition by the host viral RNA sensor RIG-I. Cell Host Microbe 5:439-49 (2009) doi:10.1016/j.chom.2009.04.006
* Hale BG et al. Innate immune evasion strategies of influenza viruses. Future Microbiol 5:23-41 (2010) doi:10.2217/fmb.09.108
* van de Sandt CE et al. Evasion of influenza A viruses from innate and adaptive immune responses. Viruses 4:1438-76 (2012) doi:10.3390/v4091438
* Ehrhardt C et al. Interplay between influenza A virus and the innate immune signaling. Microbes Infect 12:81-7 (2010) doi:10.1016/j.micinf.2009.09.007
